MNXR169690: reaction in the MetaNetX namespace

Reaction: (9Z)-octadecenoate + L-glutamate = N-(9Z-octadecenoyl)-L-glutamate + H2O
Mass and charge balanced.
Compounds:
- (9Z)-octadecenoate (MNXM1364393; chebi:30823), C18H33O2, charge -1, SMILES CCCCCCCC/C=C\CCCCCCCC(=O)[O-]
- L-glutamate (MNXM741173; chebi:29985), C5H8NO4, charge -1, SMILES [NH3+][C@@H](CCC(=O)[O-])C(=O)[O-]
- N-(9Z-octadecenoyl)-L-glutamate (MNXM63919; chebi:134122), C23H39NO5, charge -2, SMILES CCCCCCCC/C=C\CCCCCCCC(=O)N[C@@H](CCC(=O)[O-])C(=O)[O-]
- H2O (WATER; mnx:WATER), H2O, charge 0, SMILES [H]O[H]

The same reaction in each source database:
- Rhea 51460: N-(9Z-octadecenoyl)-L-glutamate + H2O = (9Z)-octadecenoate + L-glutamate
